Ch25h, cholesterol 25-hydroxylase (Rattus norvegicus)

Lipid-related gene in the LIPID MAPS Proteome Database (LMP013316). Gene ID 309527. UniProt Q4QQV7.

Alternate names: cholesterol 25-hydroxylase; cholesterol 25-monooxygenase;
Map Location: 1q52
EC Number: 1.14.99.38
Catalytic Activity: Cholesterol + AH(2) + O(2) = 25- hydroxycholesterol + A + H(2)O.
Cofactor: Name=Fe cation; Xref=ChEBI:CHEBI:24875; Evidence= ;
Function: Catalyzes the formation of 25-hydroxycholesterol from cholesterol, leading to repress cholesterol biosynthetic enzymes. May play an important role in regulating lipid metabolism by synthesizing a corepressor that blocks sterol regulatory element binding protein (SREBP) processing (By similarity). In testis, production of 25-hydroxycholesterol by macrophages may play a role in Leydig cell differentiation
Induction: Down-regulated by testosterone
Ptm: N-glycosylated
Similarity: Belongs to the sterol desaturase family
Subcellular Location: Endoplasmic reticulum membrane {ECO:0000250}; Multi-pass membrane protein .
Tissue Specificity: Expressed in testicular macrophages at all stages, with the highest level in 10 day old animals
KEGG pathways: Primary bile acid biosynthesis
Reactome pathways: Bile acid and bile salt metabolism; Metabolism; Metabolism of lipids and lipoproteins; Synthesis of bile acids and bile salts
GO function: cholesterol 25-hydroxylase activity (IEA); iron ion binding (IEA)
GO process: cholesterol metabolic process (IEA); fatty acid biosynthetic process (IEA); sterol biosynthetic process (IEA)
GO component: endoplasmic reticulum (IEA); integral component of membrane (IEA)
Domains: Fatty_acid_hydroxylase